Tricarboxylic acid cycle in Bacillus cereus (strain Q1)

Class: Carbohydrate metabolism

Sub-pathway: oxaloacetate from (S)-malate (quinone route)
Step 1 of 1: Probable malate:quinone oxidoreductase, gene mqo (BCQ_2795), UniProt B9J484, EC 1.1.5.4
  (S)-malate + a quinone = a quinol + oxaloacetate [RHEA:46012]
  Cofactors: FAD
  Evidence for the pathway: by sequence model

Sub-pathway: succinate from succinyl-CoA (ligase route)
Step 1 of 1: Succinate--CoA ligase [ADP-forming] subunit beta, gene sucC (BCQ_3621), UniProt B9IVC5, EC 6.2.1.5
  succinyl-CoA + ADP + phosphate => succinate + ATP + CoA [RHEA:17661]
  succinyl-CoA + GDP + phosphate => GTP + succinate + CoA [RHEA:22120]
  Cofactors: Mg(2+)
  Function: Succinyl-CoA synthetase functions in the citric acid cycle (TCA), coupling the hydrolysis of succinyl-CoA to the synthesis of either ATP or GTP and thus represents the only step of substrate-level phosphorylation in the TCA. The beta subunit provides nucleotide specificity of the enzyme and binds the substrate succinate, while the binding sites for coenzyme A and phosphate are found in the alpha subunit.
  Evidence for the pathway: by sequence model
